Levonorgestrel
Chrysemys picta, Comparative Toxicogenomics Database, MeSH D016912

Interactions in context:
- Levonorgestrel inhibits the reaction [[6-fluorotestosterone co-treated with Norgestrel] binds to and results in increased activity of AR protein] (PMID 33049310)
- Levonorgestrel binds to and results in increased activity of ESR1 protein (PMID 33049310)
